One subsystem of iLB1027_lipid, a genome-scale metabolic model of Phaeodactylum tricornutum CCAP 1055/1: 2 reactions and 1 gene.

- 2 Reduced ferredoxin + 2 H+ + O2 + Sulfoquinovosyl diacylglycerol(16:1(9Z)/16:0) -> 2 Oxidized ferredoxin + 2 H2O + Sulfoquinovosyl diacylglycerol(16:2(9Z,12Z)/16:0) in the chloroplast. Delta-12 desaturase (16:2(9Z,12Z)/16:0)(SQDG sn-1), encoded by PTD12 [PHATRDRAFT_48423].
- 1-(5Z,8Z,11Z,14Z,17Z)-Eicosapentaenoyl-sn-glycerol-3-phosphate + Sulfoquinovosyl diacylglycerol(20:5(5Z,8Z,11Z,14Z,17Z)/16:0) -> 2-O-acyl-sulfoquinovosyl diacylglycerol(20:5(5Z,8Z,11Z,14Z,17Z)/16:0/2-O-20:5(5Z,8Z,11Z,14Z,17Z)) + Glycerol 3-phosphate in the chloroplast. Sulfoquinovosyl diacylglycerol-2-O-acyl transferase (20:5(5Z,8Z,11Z,14Z,17Z)/16:0)(SQDG-2-O-20:5(5Z,8Z,11Z,14Z,17Z)), no gene assigned.

Subsystem: Sulfolipid biosynthesis